IL7 signaling role in iNKT cells homeostasis (Human)
Organism: Homo sapiens
Type: Gene Ontology causal activity model
Gene products: IL2RG, IL7, IL7R

Activities:
1. cytokine activity, enabled by IL7 [direct assay: PMID 25870237]
   input: IL7R [PMID 25870237]
   occurs in: extracellular region [PMID 25870237]
   part of: interleukin-7-mediated signaling pathway [PMID 25870237]
   directly positively regulates (+) step 2 (IL7R interleukin-7 receptor activity) [direct assay: PMID 25870237]
2. interleukin-7 receptor activity, enabled by IL7R [direct assay: PMID 8128231]
   occurs in: plasma membrane (part of type I NK T cell) [PMID 8128231]
   part of: interleukin-7-mediated signaling pathway (part of cellular homeostasis) [PMID 8128231]
   directly positively regulates (+) step 3 (IL2RG coreceptor activity) [direct assay: PMID 8128231]
3. coreceptor activity, enabled by IL2RG [direct assay: PMID 8128231]
   occurs in: plasma membrane (part of type I NK T cell) [PMID 8128231]
   part of: interleukin-7-mediated signaling pathway (part of cellular homeostasis) [PMID 8128231]